Curated chemical-gene interactions, Comparative Toxicogenomics Database (part 7 of 7)
Organism: Mus musculus

- [the compound co-treated with sodium arsenite co-treated with monomethylarsonic acid co-treated with Cacodylic Acid] results in decreased expression of ZFHX2 mRNA (PMID 34876320)
- [the compound co-treated with sodium arsenite co-treated with monomethylarsonic acid co-treated with Cacodylic Acid] results in increased expression of ZFP433 mRNA (PMID 34876320)
- [the compound co-treated with sodium arsenite co-treated with monomethylarsonic acid co-treated with Cacodylic Acid] results in increased expression of ZFP503 mRNA (PMID 34876320)
- [the compound co-treated with sodium arsenite co-treated with monomethylarsonic acid co-treated with Cacodylic Acid] results in decreased expression of ZFP607B mRNA (PMID 34876320)
- [the compound co-treated with sodium arsenite co-treated with monomethylarsonic acid co-treated with Cacodylic Acid] results in decreased expression of ZFP773 mRNA (PMID 34876320)
- [the compound co-treated with sodium arsenite co-treated with monomethylarsonic acid co-treated with Cacodylic Acid] results in increased expression of ZFP831 mRNA (PMID 34876320)
- [the compound co-treated with sodium arsenite co-treated with monomethylarsonic acid co-treated with Cacodylic Acid] results in increased expression of ZFP92 mRNA (PMID 34876320)
- [the compound co-treated with sodium arsenite co-treated with monomethylarsonic acid co-treated with Cacodylic Acid] results in decreased expression of ZFP950 mRNA (PMID 34876320)
- [the compound co-treated with sodium arsenite co-treated with monomethylarsonic acid co-treated with Cacodylic Acid] results in increased expression of ZFP993 mRNA (PMID 34876320)
- [the compound co-treated with sodium arsenite co-treated with monomethylarsonic acid co-treated with Cacodylic Acid] results in increased expression of ZMAT4 mRNA (PMID 34876320)

Effects on cell and tissue processes:
- [the compound results in increased abundance of Arsenic] which affects amine metabolic process, in Serum (PMID 37759824)
- [[the compound results in increased abundance of Arsenic] which affects amine metabolic process] which affects the abundance of Carnitine, in Serum (PMID 37759824)
- [[the compound results in increased abundance of Arsenic] which affects amine metabolic process] which affects the abundance of phytosphingosine, in Serum (PMID 37759824)
- Metformin inhibits the reaction [[[the compound results in increased abundance of Arsenic] which affects amino acid metabolic process] which results in decreased abundance of Arginine], in Plasma (PMID 37759824)
- Metformin inhibits the reaction [[[the compound results in increased abundance of Arsenic] which affects amino acid metabolic process] which results in decreased abundance of Glycine], in Plasma (PMID 37759824)
- Metformin inhibits the reaction [[[the compound results in increased abundance of Arsenic] which affects amino acid metabolic process] which results in decreased abundance of Isoleucine], in Plasma (PMID 37759824)
- Metformin inhibits the reaction [[[the compound results in increased abundance of Arsenic] which affects amino acid metabolic process] which results in decreased abundance of Leucine], in Plasma (PMID 37759824)
- Metformin inhibits the reaction [[[the compound results in increased abundance of Arsenic] which affects amino acid metabolic process] which results in decreased abundance of Lysine], in Plasma (PMID 37759824)
- Metformin inhibits the reaction [[[the compound results in increased abundance of Arsenic] which affects amino acid metabolic process] which results in decreased abundance of Methionine], in Plasma (PMID 37759824)
- Metformin inhibits the reaction [[[the compound results in increased abundance of Arsenic] which affects amino acid metabolic process] which results in decreased abundance of methionine sulfoxide], in Plasma (PMID 37759824)
- Metformin inhibits the reaction [[[the compound results in increased abundance of Arsenic] which affects amino acid metabolic process] which results in decreased abundance of Taurine], in Plasma (PMID 37759824)
- Metformin inhibits the reaction [[[the compound results in increased abundance of Arsenic] which affects amino acid metabolic process] which results in decreased abundance of Threonine], in Plasma (PMID 37759824)
- Resveratrol inhibits the reaction [[[the compound results in increased abundance of Arsenic] which affects amino acid metabolic process] which results in decreased abundance of Arginine], in Plasma (PMID 37759824)
- Resveratrol inhibits the reaction [[[the compound results in increased abundance of Arsenic] which affects amino acid metabolic process] which results in decreased abundance of Glycine], in Plasma (PMID 37759824)
- Resveratrol inhibits the reaction [[[the compound results in increased abundance of Arsenic] which affects amino acid metabolic process] which results in decreased abundance of Isoleucine], in Plasma (PMID 37759824)
- Resveratrol inhibits the reaction [[[the compound results in increased abundance of Arsenic] which affects amino acid metabolic process] which results in decreased abundance of Leucine], in Plasma (PMID 37759824)
- Resveratrol inhibits the reaction [[[the compound results in increased abundance of Arsenic] which affects amino acid metabolic process] which results in decreased abundance of Lysine], in Plasma (PMID 37759824)
- Resveratrol inhibits the reaction [[[the compound results in increased abundance of Arsenic] which affects amino acid metabolic process] which results in decreased abundance of Methionine], in Plasma (PMID 37759824)
- Resveratrol inhibits the reaction [[[the compound results in increased abundance of Arsenic] which affects amino acid metabolic process] which results in decreased abundance of methionine sulfoxide], in Plasma (PMID 37759824)
- Resveratrol inhibits the reaction [[[the compound results in increased abundance of Arsenic] which affects amino acid metabolic process] which results in decreased abundance of Taurine], in Plasma (PMID 37759824)
- Resveratrol inhibits the reaction [[[the compound results in increased abundance of Arsenic] which affects amino acid metabolic process] which results in decreased abundance of Threonine], in Plasma (PMID 37759824)
- [the compound results in increased abundance of Arsenic] which affects amino acid metabolic process, in Plasma (PMID 37759824)
- [the compound results in increased abundance of Arsenic] which affects amino acid metabolic process, in Serum (PMID 37759824)
- [[the compound results in increased abundance of Arsenic] which affects amino acid metabolic process] which affects the abundance of Arginine, in Serum (PMID 37759824)
- [[the compound results in increased abundance of Arsenic] which affects amino acid metabolic process] which affects the abundance of dimethylarginine, in Serum (PMID 37759824)
- [[the compound results in increased abundance of Arsenic] which affects amino acid metabolic process] which affects the abundance of Isoleucine, in Serum (PMID 37759824)
- [[the compound results in increased abundance of Arsenic] which affects amino acid metabolic process] which affects the abundance of Threonine, in Serum (PMID 37759824)
- [[the compound results in increased abundance of Arsenic] which affects amino acid metabolic process] which affects the abundance of Valine, in Serum (PMID 37759824)
- [[the compound results in increased abundance of Arsenic] which affects amino acid metabolic process] which results in decreased abundance of Arginine, in Plasma (PMID 37759824)
- [[the compound results in increased abundance of Arsenic] which affects amino acid metabolic process] which results in decreased abundance of Glycine, in Plasma (PMID 37759824)
- [[the compound results in increased abundance of Arsenic] which affects amino acid metabolic process] which results in decreased abundance of Isoleucine, in Plasma (PMID 37759824)
- [[the compound results in increased abundance of Arsenic] which affects amino acid metabolic process] which results in decreased abundance of Leucine, in Plasma (PMID 37759824)
- [[the compound results in increased abundance of Arsenic] which affects amino acid metabolic process] which results in decreased abundance of Lysine, in Plasma (PMID 37759824)
- [[the compound results in increased abundance of Arsenic] which affects amino acid metabolic process] which results in decreased abundance of Methionine, in Plasma (PMID 37759824)
- [[the compound results in increased abundance of Arsenic] which affects amino acid metabolic process] which results in decreased abundance of methionine sulfoxide, in Plasma (PMID 37759824)
- [[the compound results in increased abundance of Arsenic] which affects amino acid metabolic process] which results in decreased abundance of Taurine, in Plasma (PMID 37759824)
- [[the compound results in increased abundance of Arsenic] which affects amino acid metabolic process] which results in decreased abundance of Threonine, in Plasma (PMID 37759824)
- the compound affects cell death, in Embryonic Stem Cells (PMID 22131109)
- the compound results in increased cell death, in Embryo, Mammalian, Fibroblasts, Cell Line (PMID 22131109)
- Fluoxetine inhibits the reaction [the compound results in decreased cell population proliferation], in Hippocampus, Dentate Gyrus, Neurons (PMID 24952232)
- the compound results in decreased cell population proliferation, in Hippocampus, Dentate Gyrus, Neurons (PMID 24952232)
- Ellagic Acid inhibits the reaction [the compound results in decreased cell redox homeostasis], in Testis (PMID 30503583)
- Ellagic Acid inhibits the reaction [[the compound results in decreased cell redox homeostasis] which results in decreased abundance of Antioxidants], in Testis (PMID 30503583)
- ferulic acid inhibits the reaction [the compound results in decreased cell redox homeostasis], in Testis (PMID 30503583)
- ferulic acid inhibits the reaction [[the compound results in decreased cell redox homeostasis] which results in decreased abundance of Antioxidants], in Testis (PMID 30503583)
- the compound results in decreased cell redox homeostasis, in Testis (PMID 30503583)
- [the compound results in decreased cell redox homeostasis] which results in decreased abundance of Antioxidants, in Testis (PMID 30503583)
- [the compound results in increased abundance of Arsenic] which affects cellular response to arsenic-containing substance, in Serum (PMID 37759824)
- [[the compound results in increased abundance of Arsenic] which affects cellular response to arsenic-containing substance] which affects the abundance of arsenic acid, in Serum (PMID 37759824)
- [[the compound results in increased abundance of Arsenic] which affects cellular response to arsenic-containing substance] which affects the abundance of arsenite, in Serum (PMID 37759824)
- [[the compound results in increased abundance of Arsenic] which affects cellular response to arsenic-containing substance] which affects the abundance of dimethylarsinous acid, in Serum (PMID 37759824)
- [[the compound results in increased abundance of Arsenic] which affects cellular response to arsenic-containing substance] which affects the abundance of monomethylarsonic acid, in Serum (PMID 37759824)
- Metformin inhibits the reaction [[[the compound results in increased abundance of Arsenic] which results in increased detection of oxidative stress] which results in decreased abundance of Glutathione] (PMID 37759824)
- Resveratrol inhibits the reaction [[[the compound results in increased abundance of Arsenic] which results in increased detection of oxidative stress] which results in decreased abundance of Glutathione] (PMID 37759824)
- [the compound results in increased abundance of Arsenic] which results in increased detection of oxidative stress (PMID 37759824)
- [[the compound results in increased abundance of Arsenic] which results in increased detection of oxidative stress] which results in decreased abundance of Glutathione (PMID 37759824)
- [the compound co-treated with Quercetin] affects feeding behavior (PMID 37797956)
- epigallocatechin gallate inhibits the reaction [the compound results in decreased glutathione biosynthetic process], in Testis (PMID 29040955)
- the compound results in decreased glutathione biosynthetic process, in Testis (PMID 29040955)
- Ellagic Acid inhibits the reaction [the compound results in increased glutathione metabolic process], in Testis (PMID 30503583)
- Ellagic Acid inhibits the reaction [[the compound results in increased glutathione metabolic process] which results in decreased abundance of Glutathione], in Testis (PMID 30503583)
- ferulic acid inhibits the reaction [the compound results in increased glutathione metabolic process], in Testis (PMID 30503583)
- ferulic acid inhibits the reaction [[the compound results in increased glutathione metabolic process] which results in decreased abundance of Glutathione], in Testis (PMID 30503583)
- the compound results in increased glutathione metabolic process, in Testis (PMID 30503583)
- [the compound results in increased glutathione metabolic process] which results in decreased abundance of Glutathione, in Testis (PMID 30503583)
- Metformin inhibits the reaction [[[the compound results in increased abundance of Arsenic] which affects hemoglobin metabolic process] which results in increased abundance of Glycated Hemoglobin], in Blood (PMID 37759824)
- Resveratrol inhibits the reaction [[[the compound results in increased abundance of Arsenic] which affects hemoglobin metabolic process] which results in increased abundance of Glycated Hemoglobin], in Blood (PMID 37759824)
- [the compound results in increased abundance of Arsenic] which affects hemoglobin metabolic process, in Blood (PMID 37759824)
- the compound results in decreased histone H3-K4 trimethylation, in Dentate Gyrus (PMID 26193056)
- the compound results in increased histone H3-K4 trimethylation, in Dentate Gyrus (PMID 26193056)
- the compound results in increased histone H3-K4 trimethylation, in Frontal Lobe (PMID 26193056)
- Quercetin promotes the reaction [the compound affects host-mediated regulation of intestinal microbiota composition], in Cecum (PMID 37797956)
- the compound affects host-mediated regulation of intestinal microbiota composition, in Cecum (PMID 37797956)
- epigallocatechin gallate inhibits the reaction [the compound results in increased lipid catabolic process], in Testis (PMID 29040955)
- the compound results in increased lipid catabolic process, in Testis (PMID 29040955)
- Ellagic Acid inhibits the reaction [the compound results in increased lipid oxidation], in Testis (PMID 30503583)
- Ellagic Acid inhibits the reaction [[the compound results in increased lipid oxidation] which results in increased abundance of Malondialdehyde], in Testis (PMID 30503583)
- ferulic acid inhibits the reaction [the compound results in increased lipid oxidation], in Testis (PMID 30503583)
- ferulic acid inhibits the reaction [[the compound results in increased lipid oxidation] which results in increased abundance of Malondialdehyde], in Testis (PMID 30503583)
- Metformin inhibits the reaction [[[the compound results in increased abundance of Arsenic] which results in increased lipid oxidation] which results in increased abundance of Malondialdehyde], in Serum (PMID 37759824)
- Resveratrol inhibits the reaction [[[the compound results in increased abundance of Arsenic] which results in increased lipid oxidation] which results in increased abundance of Malondialdehyde], in Serum (PMID 37759824)
- [the compound results in increased abundance of Arsenic] which results in increased lipid oxidation (PMID 37759824)
- [[the compound results in increased abundance of Arsenic] which results in increased lipid oxidation] which results in increased abundance of Malondialdehyde, in Serum (PMID 37759824)
- the compound results in increased lipid oxidation, in Testis (PMID 30503583)
- [the compound results in increased lipid oxidation] which results in increased abundance of Malondialdehyde, in Testis (PMID 30503583)
- Chlorogenic Acid affects the reaction [[the compound affects metabolic process] which affects the abundance of 11-hydroxyprogesterone], in Intestines (PMID 37797956)
- Chlorogenic Acid affects the reaction [[the compound affects metabolic process] which affects the abundance of 2-amino-4-methylenecyclopentane-1-carboxylic acid], in Intestines (PMID 37797956)
- Chlorogenic Acid affects the reaction [[the compound affects metabolic process] which affects the abundance of Cantharidin], in Intestines (PMID 37797956)
- Chlorogenic Acid affects the reaction [[the compound affects metabolic process] which affects the abundance of Citric Acid], in Intestines (PMID 37797956)
- Chlorogenic Acid affects the reaction [[the compound affects metabolic process] which affects the abundance of Deoxycytidine Monophosphate], in Intestines (PMID 37797956)
- Chlorogenic Acid affects the reaction [[the compound affects metabolic process] which affects the abundance of dopamine 3-O-sulfate], in Intestines (PMID 37797956)
- Chlorogenic Acid affects the reaction [[the compound affects metabolic process] which affects the abundance of Hydroxylysine], in Intestines (PMID 37797956)
- Chlorogenic Acid affects the reaction [[the compound affects metabolic process] which affects the abundance of inproquone], in Intestines (PMID 37797956)
- Chlorogenic Acid affects the reaction [[the compound affects metabolic process] which affects the abundance of Sulfanilic Acids], in Intestines (PMID 37797956)
- Quercetin affects the reaction [[the compound affects metabolic process] which affects the abundance of 5-aminolevulinic acid hexyl ester], in Intestines (PMID 37797956)
- Quercetin affects the reaction [[the compound affects metabolic process] which affects the abundance of andrographolide], in Intestines (PMID 37797956)
- Quercetin affects the reaction [[the compound affects metabolic process] which affects the abundance of Cantharidin], in Intestines (PMID 37797956)
- Quercetin affects the reaction [[the compound affects metabolic process] which affects the abundance of ganoderic acid H], in Intestines (PMID 37797956)
- Quercetin affects the reaction [[the compound affects metabolic process] which affects the abundance of gluconic acid], in Intestines (PMID 37797956)
- Quercetin affects the reaction [[the compound affects metabolic process] which affects the abundance of n-propyl thiosulfate], in Intestines (PMID 37797956)
- Quercetin affects the reaction [[the compound affects metabolic process] which affects the abundance of orotidine], in Intestines (PMID 37797956)
- Quercetin affects the reaction [[the compound affects metabolic process] which affects the abundance of pteroic acid], in Intestines (PMID 37797956)
- the compound affects metabolic process, in Intestines (PMID 37797956)
- [the compound affects metabolic process] which affects the abundance of 11-hydroxyprogesterone, in Intestines (PMID 37797956)
- [the compound affects metabolic process] which affects the abundance of 2-amino-4-methylenecyclopentane-1-carboxylic acid, in Intestines (PMID 37797956)
- [the compound affects metabolic process] which affects the abundance of 5-aminolevulinic acid hexyl ester, in Intestines (PMID 37797956)
- [the compound affects metabolic process] which affects the abundance of andrographolide, in Intestines (PMID 37797956)
- [the compound affects metabolic process] which affects the abundance of Cantharidin, in Intestines (PMID 37797956)
- [the compound affects metabolic process] which affects the abundance of Citric Acid, in Intestines (PMID 37797956)
- [the compound affects metabolic process] which affects the abundance of Deoxycytidine Monophosphate, in Intestines (PMID 37797956)
- [the compound affects metabolic process] which affects the abundance of dopamine 3-O-sulfate, in Intestines (PMID 37797956)
- [the compound affects metabolic process] which affects the abundance of ganoderic acid H, in Intestines (PMID 37797956)
- [the compound affects metabolic process] which affects the abundance of gluconic acid, in Intestines (PMID 37797956)
- [the compound affects metabolic process] which affects the abundance of Hydroxylysine, in Intestines (PMID 37797956)
- [the compound affects metabolic process] which affects the abundance of inproquone, in Intestines (PMID 37797956)
- [the compound affects metabolic process] which affects the abundance of n-propyl thiosulfate, in Intestines (PMID 37797956)
- [the compound affects metabolic process] which affects the abundance of orotidine, in Intestines (PMID 37797956)
- [the compound affects metabolic process] which affects the abundance of pteroic acid, in Intestines (PMID 37797956)
- [the compound affects metabolic process] which affects the abundance of Sulfanilic Acids, in Intestines (PMID 37797956)
- the compound affects negative regulation of cell population proliferation, in Brain, Cell Line, Tumor (PMID 7940556)
- ferulic acid inhibits the reaction [the compound results in increased negative regulation of flagellated sperm motility], in Spermatozoa (PMID 30503583)
- the compound results in increased negative regulation of flagellated sperm motility, in Spermatozoa (PMID 30503583)
- the compound results in increased negative regulation of histone H3-K9 acetylation, in Dentate Gyrus (PMID 26193056)
- the compound results in increased negative regulation of histone H3-K9 acetylation, in Frontal Lobe (PMID 26193056)
- [Cefoperazone co-treated with the compound] results in increased negative regulation of organ growth, in Spleen (PMID 33901602)
- the compound affects neuroblast differentiation, in Neural Stem Cells, Cells, Cultured (PMID 27751817)
- Fluoxetine inhibits the reaction [the compound results in decreased neuron differentiation], in Hippocampus, Dentate Gyrus, Neurons (PMID 24952232)
- the compound affects neuron differentiation, in Embryonic Stem Cells (PMID 22131109)
- the compound affects neuron differentiation, in Embryo, Mammalian, Fibroblasts, Cell Line (PMID 22131109)
- the compound results in decreased neuron differentiation, in Hippocampus, Dentate Gyrus, Neurons (PMID 24952232)
- [the compound results in increased abundance of Arsenic] which affects phospholipid metabolic process, in Serum (PMID 37759824)
- [[the compound results in increased abundance of Arsenic] which affects phospholipid metabolic process] which affects the abundance of Lysophosphatidylcholines, in Serum (PMID 37759824)
- the compound results in increased positive regulation of histone H3-K9 acetylation, in Dentate Gyrus (PMID 26193056)
- Ellagic Acid inhibits the reaction [the compound results in decreased positive regulation of mitochondrial membrane potential], in Testis, Spermatozoa (PMID 30503583)
- ferulic acid inhibits the reaction [the compound results in decreased positive regulation of mitochondrial membrane potential], in Testis, Spermatozoa (PMID 30503583)
- the compound results in decreased positive regulation of mitochondrial membrane potential, in Testis, Spermatozoa (PMID 30503583)
- Ellagic Acid inhibits the reaction [the compound results in increased positive regulation of necrotic cell death], in Testis, Spermatozoa (PMID 30503583)
- ferulic acid inhibits the reaction [the compound results in increased positive regulation of necrotic cell death], in Testis, Spermatozoa (PMID 30503583)
- the compound results in increased positive regulation of necrotic cell death, in Testis, Spermatozoa (PMID 30503583)
- [Cefoperazone co-treated with the compound] results in increased positive regulation of organ growth, in Cecum (PMID 33901602)
- the compound results in increased protein oxidation, in Testis (PMID 30503583)
- epigallocatechin gallate inhibits the reaction [the compound affects regulation of mitochondrial membrane potential], in Spermatozoa (PMID 29040955)
- the compound affects regulation of mitochondrial membrane potential, in Spermatozoa (PMID 29040955)
- Fluoxetine inhibits the reaction [the compound affects response to stress] (PMID 24952232)
- the compound affects response to stress (PMID 24952232)
- [Cefoperazone co-treated with the compound] results in decreased sodium ion homeostasis, in Serum (PMID 33901602)
- [[Cefoperazone co-treated with the compound] results in decreased sodium ion homeostasis] which results in increased abundance of Sodium, in Serum (PMID 33901602)
- epigallocatechin gallate inhibits the reaction [the compound results in decreased spermatogenesis], in Epididymis (PMID 29040955)
- the compound results in decreased spermatogenesis, in Epididymis (PMID 29040955)
- epigallocatechin gallate inhibits the reaction [the compound results in decreased sperm motility], in Epididymis (PMID 29040955)
- the compound results in decreased sperm motility, in Epididymis (PMID 29040955)
- epigallocatechin gallate inhibits the reaction [the compound results in decreased testosterone biosynthetic process], in Serum (PMID 29040955)
- the compound results in decreased testosterone biosynthetic process, in Serum (PMID 29040955)
- the compound affects thyroid hormone metabolic process, in Blood (PMID 28813693)
- [the compound affects thyroid hormone metabolic process] which results in increased abundance of Thyroxine, in Blood (PMID 28813693)

Compound: sodium arsenate (MeSH C009277)
